Nnmt (MGI:MGI:1099443)
GO-CAM causal activity model. Organism: Mus musculus.

Annotated activities:
- Nnmt acts causally upstream of or within methylation [PMID 8845860]
- Nnmt has nicotinamide N-methyltransferase activity; occurs in liver [PMID 8845860]
Other statements:
- Nnmt (located in cytosol (part of liver)) [PMID 8845860]